An enzyme

Reaction:
- sulfite + O2 + H2O = sulfate + H2O2

Reactions in KEGG:
- Sulfite + Oxygen + H2O <=> Sulfate + Hydrogen peroxide (R00533)

Substrates:
- sulfite; O2; H2O

Products:
- sulfate; H2O2

Pathways:
- Sulfur metabolism (map00920)
- Metabolic pathways (map01100)
- Microbial metabolism in diverse environments (map01120)

Name of this enzyme: sulfite oxidase
EC 1.8.3.1
Class: Oxidoreductases > Acting on a sulfur group of donors > With oxygen as acceptor
Systematic name: sulfite:oxygen oxidoreductase

Comment:
- A molybdohemoprotein.

Orthologs:
- sulfite oxidase (SUOX, K00387): human SUOX; Arabidopsis SOX

History:
- EC 1.8.3.1 created 1961

References:
- Kessel DL et al. Visualization of hepatic sulfite oxidase in crude tissue preparation by electron paramagnetic resonance spectroscopy. Biochim Biophys Acta 334:86-96 (1974)
- MACLEOD RM et al. Purification and properties of hepatic sulfite oxidase. J Biol Chem 236:1841-6 (1961) PMID:13764978
- TAGER JM and RAUTANEN N. Sulphite oxidation by a plant mitochondrial system.  I.  Preliminary observations. Biochim Biophys Acta 18:111-21 (1955) PMID:13260249
